Reaction: UDP (MNXM1102128) + a reduced thioredoxin (MNXM741335) = dUDP (MNXM572) + an oxidized thioredoxin (MNXM729078) + H2O (WATER)
Mass and charge balanced.
Compounds:
- UDP (MNXM1102128; chebi:58223), C9H11N2O12P2, charge -3, SMILES O=C1C=CN([C@@H]2O[C@H](COP(=O)([O-])OP(=O)([O-])[O-])[C@@H](O)[C@H]2O)C(=O)N1
- a reduced thioredoxin (MNXM741335; metacycM:Red-Thioredoxin), C10H14N4O4S2*4, charge 0, SMILES [*]NC(CS)C(=O)NC([*])C(=O)NC([*])C(=O)NC(CS)C([*])=O
- dUDP (MNXM572; chebi:60471), C9H11N2O11P2, charge -3, SMILES O=C1C=CN([C@H]2C[C@H](O)[C@@H](COP(=O)([O-])OP(=O)([O-])[O-])O2)C(=O)N1
- an oxidized thioredoxin (MNXM729078; metacycM:Ox-Thioredoxin), C10H12N4O4S2*4, charge 0, SMILES [*]NC1CSSCC(C([*])=O)NC(=O)C([*])NC(=O)C([*])NC1=O
- H2O (WATER; mnx:WATER), H2O, charge 0, SMILES [H]O[H]

The same reaction in each source database:
- MetaCyc: dUDP + an oxidized thioredoxin + H2O <= UDP + a reduced thioredoxin

Names: ribonucleoside-diphosphate reductase
EC numbers: 1.17.4.1 (ribonucleoside-diphosphate reductase)
Source identifiers: MetaCyc UDPREDUCT-RXN
MetaNetX MNXR146334
